The C4-dicarboxylate Uptake C (DcuC) Family (TC 2.A.61)

Transporter Classification Database family. Class 2: Electrochemical Potential-driven Transporters; subclass 2.A: Porters (uniporters, symporters, antiporters). Superfamily: IT Superfamily. 9 transport systems.

2.A.61.1.1  Anaerobic C4-dicarboxylate transporter (DcuC) which functions to transport dicarboxylates during glucose fermentation (Zientz et al. 1999). Also facilitates succinate efflux (Chen et al. 2014).
Example: Anaerobic DcuC of E. coli (P0ABP3) [Proteobacteria]
Protein: dcuC (P0ABP3) - Anaerobic C4-dicarboxylate transporter DcuC - Escherichia coli (strain K12) - 14 TMS - Cell inner membrane / Multi-pass membrane protein
PMIDs: 8955408, 8905232, 9278503, 16738553, 10368146, 15919996
Pfam: PF03606

2.A.61.1.2  Cryptic C4-dicarboxylate transporter, DcuD (YhcL) (Janausch and Unden 1999).
Example: DcuD of Escherichia coli [Proteobacteria]
Protein: dcuD (P45428) - Putative cryptic C4-dicarboxylate transporter DcuD - Escherichia coli (strain K12) - 14 TMS - Cell inner membrane / Multi-pass membrane protein
PMIDs: 9278503, 16738553, 10525738, 15919996
Pfam: PF03606

2.A.61.1.3  Putative uncharacterized transporter HI_0585
Example: HI_0585 of Haemophilus influenzae [Bacteria]
Protein: HI_0585 (P44018) - Putative uncharacterized transporter HI_0585 - Haemophilus influenzae (strain ATCC 51907 / DSM 11121 / KW20 / Rd) - 7 TMS - Cell membrane / Multi-pass membrane protein
PMIDs: 7542800
Pfam: PF03606

2.A.61.1.4  Dicarboxylate transporter, DcuC, of 463 aas and 11 TMSs. Constitutively synthesized (Wösten et al. 2017).
Example: DcuC of Campylobacter jejuni
Substrates: dicarboxylic acid dianion
Protein: A5KHL1 - C4-dicarboxylate anaerobic carrier, putative - Campylobacter jejuni subsp. jejuni CG8486 - 11 TMS

2.A.61.1.6  
Substrates: lithium(1+), sodium(1+), proton

2.A.61.2.1  Putative transporter
Example: Putative transporter of Bacillus halodurans (gi 15614303) [Bacteria]
Protein: Q9KC34 - Putative Transporter - Bacillus halodurans - 13 TMS - Membrane / Multi-pass membrane protein
PMIDs: 11058132

2.A.61.2.2  Uncharacterized protein of 457 aas
Example: UP of Desulfosporosinus orientis (Desulfotomaculum orientis) [Firmicutes]
Protein: G7WF32 - Uncharacterized protein - Desulfosporosinus orientis (strain ATCC 19365 / DSM 765 / NCIMB 8382 / VKM B-1628) - 14 TMS

2.A.61.2.3  Uncharacterized protein of 429 aas
Example: UP of Arcobacter butzleri [Proteobacteria]
Protein: G2HQN2 - Putative uncharacterized protein - Arcobacter butzleri ED-1 - 12 TMS

2.A.61.2.4  Uncharacterized protein of 419 aas
Example: UP of Desulfobacterium autotrophicum [Proteobacteria]
Protein: C0QDE6 - Putative uncharacterized protein - Desulfobacterium autotrophicum (strain ATCC 43914 / DSM 3382 / HRM2) - 11 TMS